Pathway: dTTP biosynthesis
Organism: Bacillus cytotoxicus (strain DSM 22905 / CIP 110041 / 391-98 / NVH 391-98)

Class: Pyrimidine metabolism

Member: Thymidylate synthase, gene thyA (Bcer98_1639), UniProt A7GP90, EC 2.1.1.45
  dUMP + (6R)-5,10-methylene-5,6,7,8-tetrahydrofolate = 7,8-dihydrofolate + dTMP [RHEA:12104]
  Location: Cytoplasm
  Evidence for the pathway: by sequence model
